A human gene variant entry

[Variations]
mutations; OmimVar: 186940

[Networks]
TCR/BCR signaling (nt06537)

[Diseases]
Disorders of adaptive immunity (H02526)

This variant is CD4 mutation.
KEGG variant 920v1, Homo sapiens
Type: Loss of function
Gene: CD4  CD4 molecule

[References]
Lisco A et al. Lost in Translation: Lack of CD4 Expression due to a Novel Genetic Defect. J Infect Dis 223:645-654 (2021) doi:10.1093/infdis/jiab025
